Candidate Homo sapiens genes, from OCR of the figure and alias matching: GAL, C3, ST6GAL1, ICAM1, CD82, EZH2, OGT, OGA, ST3GAL6, HOTAIR, MTOR, CTNNB1, GSK3B, APC, GFPT2, FUT2, ZEB1

Caption: Glycosylation regulates the metastasis of CRC cells. Glycosaminyltransferase induces glycosylation to regulate multiple signaling pathways involved in CRC metastasis. The red arrow promotes metastasis
Paper: Role of Post-Translational Modifications in Colorectal Cancer Metastasis. Na Peng, et al. Cancers (Basel). 2024 Feb;16(3). PMC10854713, F5
Pathway figure: Glycosylation regulates the metastasis of CRC cells
